SynGO synapse annotation of Cdh9
GO-CAM causal activity model. Organism: Mus musculus.
Rationale: Fig.4: "Cadherin-9 Mediates Trans-cellular Adhesion via Cadherins-6 and -10" Cell aggregation assay: -"To determine whether cadherin-9 can bind in trans to other cadherins expressed in the hippocampus, we conducted cell aggregation assays (Takeichi and Nakagawa, 2001)."..."we identified four heterophilic cadherin pairs; cadherins-6/9, -9/10, -10/6, and -8/11 (Figures S4C and S4D)." - "We then expressed Cdh9-smFPFLAG in one set of CHO cells to simulate CA3 neurons and plated them with a second set of CHO cells expressing Cdh6-smFPHA, Cdh10-smFPMYC, or Cdh6-smFPHA and Cdh10-smFPMYC (Figure 4C) to simulate CA1 neurons. Immunostaining shows that cadherins localize at the interaction interfaces in all combinations tested (Figures 4C and S4E)." - "All cadherins tested were enriched in the synaptosome fraction relative to lysates by P14 (Figures 4E). " - "We co-cultured neurons expressing Cdh9-smFPFLAG with neurons expressing Cdh6-smFPHA, Cdh10-smFPMYC, or both Cdh6-smFPHA and Cdh10-smFPMYC and immunostained for epitope tags and the synaptic markers vGLUT1 and PSD95. We observed co-localization of every pairwise combination of cadherins at synapses (Figures 4G-4I). "..."all three cadherins simultaneously co-localize at synaptic sites marked by juxtaposed vGLUT and PSD95 puncta (Figure 4J)." In Fig.2 and 5 the in situ consequence of the adhesion activity for the Cadherin-6/9/10 is shown via effects on spine morphology and LTP (not annotated).. Experimental description: - Overexpression constructs: Cdh6 (mouse), Cdh9 (presumed mouse), Cdh10 (mouse)

Annotated activities:
1. activity of Cdh9 [PMID 28957665]
   part of: synaptic membrane adhesion (occurs in glutamatergic synapse (part of hippocampal formation)) [PMID 28957665]

Gene products: Cdh9